# yoaR

Organism: Bacillus subtilis 168
Source: DBTBS 4.1

Genes
Genes Synonyms Direction Genome position Function COG ID
yoaR
- 2041928..2042839 COG2720V

Operon evidence: Genome analysis
Reference: Wang S, et al. (2006)

Promoters

Binding factor Regulation Location Absolute position Binding seq.(cis-element) Experimental evidence
SigG Promoter -40:+20 2042837..2042896 AAATACATCAAAGGATAAGCGGCTGTTCATACTAATGATTGGGAGGTAAACCGACTTATG Wang S, et al. (2006): AR, Race-PCR

Terminator

No Data
